Pathway figure: Therapeutic Interventions to Disrupt the Protein Synthetic Machinery in Melanoma
Paper: Therapeutic Interventions to Disrupt the Protein Synthetic Machinery in Melanoma. Gregory R. Kardos, et al. Pigment Cell Melanoma Res. ;28(5):501-519. PMC4716672, F4

Caption: Diagram illustrating pathways targeting amino acid biosynthesis or transport for therapeutic applications. LAT1 and ASCT2 are two amino acid transporters important in melanoma. Depletion of intracellular amino acid pools, whether by disrupting transport or biosynthesis, could alter mTOR and GCN2 signaling, inhibiting mRNA translation initiation. Many amino acids regulate cellular processes other than protein synthesis. Two examples are arginine and proline. Arginine is used in the urea cycle and proline can contribute to glycolysis and the pentose phosphate pathway. Lastly, tumor suppressors and oncogenes regulate amino acid biosynthetic pathways as evidenced by the role of p53 and MYC in proline biosynthesis.
